Reaction: N(6)-[(R)-lipoyl]-L-lysyl-[glycine-cleavage complex H protein] (MNXM1090147) + glycine (MNXM29) = N(6)-[(R)-S(8)-aminomethyldihydrolipoyl]-L-lysyl-[glycine-cleavage complex H protein] (MNXM1090148) + CO2 (MNXM13)
Not balanced or not checked.
Compounds:
- N(6)-[(R)-lipoyl]-L-lysyl-[glycine-cleavage complex H protein] (MNXM1090147; rheaG:10494)
- glycine (MNXM29; chebi:57305), C2H5NO2, charge 0, SMILES [NH3+]CC(=O)[O-]
- N(6)-[(R)-S(8)-aminomethyldihydrolipoyl]-L-lysyl-[glycine-cleavage complex H protein] (MNXM1090148; rheaG:10495)
- CO2 (MNXM13; chebi:16526), CO2, charge 0, SMILES O=C=O

The same reaction in each source database:
- Rhea: N(6)-[(R)-lipoyl]-L-lysyl-[glycine-cleavage complex H protein] + glycine + H(+) = N(6)-[(R)-S(8)-aminomethyldihydrolipoyl]-L-lysyl-[glycine-cleavage complex H protein] + CO2

Names: glycine dehydrogenase (aminomethyl-transferring)
EC numbers: 1.4.4.2 (glycine dehydrogenase (aminomethyl-transferring))
Source identifiers: Rhea 24304
MetaNetX MNXR166338
